NAD(+) biosynthesis in Campylobacter jejuni subsp. doylei (strain ATCC BAA-1458 / RM4099 / 269.97)

Class: Cofactor biosynthesis

Sub-pathway: NAD(+) from deamido-NAD(+) (ammonia route)
Step 1 of 1: NH(3)-dependent NAD(+) synthetase, gene nadE (JJD26997_1200), UniProt A7H439, EC 6.3.1.5
  deamido-NAD(+) + NH4(+) + ATP = AMP + diphosphate + NAD(+) + H(+) [RHEA:21188]
  Evidence for the pathway: by sequence model
